Curated chemical-gene interactions, Comparative Toxicogenomics Database
Organism: Homo sapiens

Interactions in context:
- [the compound co-treated with AH 23848] inhibits the reaction [GSK3B protein binds to AKT1 protein] (PMID 19407222)
- [the compound co-treated with AH 23848] results in decreased phosphorylation of AKT1 protein (PMID 19407222)
- [the compound co-treated with AH 23848] inhibits the reaction [ARRB1 protein modified form binds to SRC protein] (PMID 19407222)
- [the compound co-treated with AH 23848] inhibits the reaction [[ARRB1 protein modified form binds to SRC protein] which binds to IL1R1 protein] (PMID 19407222)
- [the compound co-treated with AH 23848] inhibits the reaction [[ARRB1 protein modified form binds to SRC protein] which binds to TNFRSF1A protein] (PMID 19407222)
- [the compound co-treated with AH 23848] results in decreased phosphorylation of ARRB1 protein (PMID 19407222)
- [the compound co-treated with AH 23848] promotes the reaction [AXIN1 protein binds to CTNNB1 protein] (PMID 19407222)
- [the compound co-treated with AH 23848] promotes the reaction [BAD protein binds to BCL2L1 protein] (PMID 19407222)
- [the compound co-treated with AH 23848] promotes the reaction [BAD protein binds to BCL2 protein] (PMID 19407222)
- [the compound co-treated with AH 23848] results in decreased phosphorylation of BAD protein (PMID 19407222)
- [the compound co-treated with AH 23848] promotes the reaction [BAX protein binds to BCL2L1 protein] (PMID 19407222)
- [the compound co-treated with AH 23848] promotes the reaction [BAX protein binds to BCL2 protein] (PMID 19407222)
- [the compound co-treated with AH 23848] results in increased expression of BAX protein (PMID 19407222)
- [the compound co-treated with AH 23848] results in decreased expression of BCL2 protein (PMID 19407222)
- [the compound co-treated with AH 23848] results in decreased expression of BCL2L1 protein (PMID 19407222)
- [the compound co-treated with AH 23848] results in increased cleavage of and results in increased activity of CASP3 protein (PMID 19407222)
- [the compound co-treated with AH 23848] promotes the reaction [GSK3B protein binds to CTNNB1 protein] (PMID 19407222)
- [the compound co-treated with AH 23848] results in increased degradation of CTNNB1 protein (PMID 19407222)
- the compound inhibits the reaction [[nickel sulfate co-treated with Dinoprostone] results in increased secretion of CXCL8 protein] (PMID 23526216)
- the compound inhibits the reaction [Dinoprostone results in increased expression of CYP19A1 mRNA] (PMID 31238046)
- the compound inhibits the reaction [LEP protein results in increased expression of CYP19A1 mRNA] (PMID 28571770)
- the compound inhibits the reaction [LEP protein results in increased expression of CYP19A1 protein] (PMID 28571770)
- the compound inhibits the reaction [o,p'-DDT results in increased expression of CYP19A1 mRNA] (PMID 20678559)
- the compound inhibits the reaction [o,p'-DDT results in increased expression of CYP19A1 protein] (PMID 20678559)
- the compound inhibits the reaction [Dinoprostone results in increased expression of CYP1B1 mRNA] (PMID 20093341)
- the compound inhibits the reaction [Dinoprostone results in increased expression of CYP1B1 protein] (PMID 20093341)
- [the compound co-treated with AH 23848] inhibits the reaction [EGFR protein modified form binds to SRC protein] (PMID 19407222)
- [the compound co-treated with AH 23848] results in decreased phosphorylation of and results in decreased expression of EGFR protein (PMID 19407222)
- [the compound co-treated with AH 23848] results in decreased expression of EGR1 protein (PMID 19407222)
- the compound inhibits the reaction [Dinoprostone results in increased expression of ESRRA mRNA] (PMID 20351196)
- the compound inhibits the reaction [Dinoprostone results in increased expression of ESRRA protein] (PMID 20351196)
- [the compound co-treated with AH 23848] results in decreased expression of FOS protein (PMID 19407222)
- [the compound co-treated with AH 23848] inhibits the reaction [GSK3B protein binds to MAPK1 protein binds to MAPK3 protein] (PMID 19407222)
- [the compound co-treated with AH 23848] results in decreased phosphorylation of GSK3B protein (PMID 19407222)
- the compound inhibits the reaction [butaprost results in increased activity of HSD11B1 protein] (PMID 17761898)
- the compound inhibits the reaction [Dinoprostone results in increased activity of HSD11B1 protein] (PMID 17761898)
- [the compound co-treated with AH 23848] results in decreased expression of IL1R1 protein (PMID 19407222)
- [the compound co-treated with AH 23848] results in decreased phosphorylation of JUN protein (PMID 19407222)
- [the compound co-treated with AH 23848] results in decreased phosphorylation of MAPK1 protein (PMID 19407222)
- [the compound co-treated with AH 23848] results in decreased phosphorylation of MAPK3 protein (PMID 19407222)
- [the compound co-treated with AH 23848] results in decreased phosphorylation of MYC protein (PMID 19407222)
- [the compound co-treated with AH 23848] results in decreased expression of NFKB1 protein (PMID 19407222)
- [the compound co-treated with AH 23848] results in decreased phosphorylation of NFKBIA protein (PMID 19407222)
- [the compound co-treated with AH 23848] results in increased cleavage of and results in increased activity of PARP1 protein (PMID 19407222)
- [the compound co-treated with AH 23848] inhibits the reaction [PTGER2 protein binds to SRC protein] (PMID 19407222)
- [the compound co-treated with AH 23848] inhibits the reaction [PTGER4 protein binds to SRC protein] (PMID 19407222)
- the compound inhibits the reaction [o,p'-DDT results in increased expression of PTGS2 mRNA] (PMID 20678559)
- the compound inhibits the reaction [o,p'-DDT results in increased expression of PTGS2 protein] (PMID 20678559)
- [the compound co-treated with AH 23848] results in decreased phosphorylation of and results in decreased expression of RELA protein (PMID 19407222)
- [the compound co-treated with AH 23848] results in decreased expression of SP1 protein (PMID 19407222)
- [the compound co-treated with AH 23848] results in decreased phosphorylation of SRC protein (PMID 19407222)
- [the compound co-treated with AH 23848] results in decreased expression of TCF7 protein (PMID 19407222)
- [the compound co-treated with AH 23848] results in decreased expression of TCF7L2 protein (PMID 19407222)
- [the compound co-treated with AH 23848] results in decreased expression of TNFRSF1A protein (PMID 19407222)

Effects on cell and tissue processes:
- the compound results in increased apoptotic DNA fragmentation, in Endometrium, Stromal Cells (PMID 19407222)
- the compound results in increased apoptotic DNA fragmentation, in Endometrium, Epithelial Cells (PMID 19407222)
- the compound promotes the reaction [AH 23848 results in increased apoptotic process], in Endometrium, Epithelial Cells (PMID 19407222)
- the compound promotes the reaction [AH 23848 results in increased apoptotic process], in Endometrium, Stromal Cells (PMID 19407222)
- the compound results in increased apoptotic process, in Endometrium, Epithelial Cells (PMID 19407222)
- the compound results in increased apoptotic process, in Endometrium, Stromal Cells (PMID 19407222)
- AH 23848 promotes the reaction [the compound results in increased apoptotic process], in Endometrium, Epithelial Cells (PMID 19407222)
- AH 23848 promotes the reaction [the compound results in increased apoptotic process], in Endometrium, Stromal Cells (PMID 19407222)
- the compound inhibits the reaction [Dinoprostone results in decreased histamine secretion mediated by immunoglobulin], in Lung, Mast Cells (PMID 16432506)

Compound: 6-isopropoxy-9-oxoxanthene-2-carboxylic acid (MeSH C053876)
